One subsystem of Recon3D, a genome-scale metabolic model of Homo sapiens, version 3.01: 1146 reactions and 94 genes (part 8 of 8).

- NAD+ + 3-Hydroxydocosanoyl Coenzyme A -> H+ + NADH + 3-Oxodocosanoyl Coenzyme A in the mitochondrion. 3-Hydroxyacyl Coenzyme A Dehydrogenase (EC 1.1.1.35, 1.1.1.211), encoded by HSD17B10 or HADHA or HADH.
- CoA + 3-Oxodocosanoyl Coenzyme A -> Acetyl Coenzyme A + Arachidoyl Coenzyme A in the mitochondrion. Acetyl Coenzyme A C-Acyltransferase (EC 2.3.1.16, 1.1.1.211), encoded by HADHA or HADHB or ACAA2.
- FAD + Heneicosanoyl Coenzyme A -> FADH2 + (2E)-Heneicosenoyl Coenzyme A in the mitochondrion. Medium-Chain Acyl Coenzyme A Dehydrogenase (EC 1.3.8.7, 1.3.8.8, 1.3.8.9, 1.3.99.-), encoded by ACADVL or ACADL or ACADM or ACAD9.
- H2O + (2E)-Heneicosenoyl Coenzyme A -> 3-Hydroxyheneicosanoyl Coenzyme A in the mitochondrion. Enoyl Coenzyme A Hydratase (EC 4.2.1.17), encoded by HADHA or ECHS1.
- NAD+ + 3-Hydroxyheneicosanoyl Coenzyme A -> H+ + NADH + 3-Oxoheneicosanoyl Coenzyme A in the mitochondrion. 3-Hydroxyacyl Coenzyme A Dehydrogenase (EC 1.1.1.35, 1.1.1.211), encoded by HSD17B10 or HADHA or HADH.
- CoA + 3-Oxoheneicosanoyl Coenzyme A -> Acetyl Coenzyme A + Nonadecanoyl Coenzyme A in the mitochondrion. Acetyl Coenzyme A C-Acyltransferase (EC 2.3.1.16, 1.1.1.211), encoded by HADHA or HADHB or ACAA2.
- FAD + Nonadecanoyl Coenzyme A -> FADH2 + (2E)-Nonadecenoyl Coenzyme A in the mitochondrion. Medium-Chain Acyl Coenzyme A Dehydrogenase (EC 1.3.8.7, 1.3.8.8, 1.3.8.9, 1.3.99.-), encoded by ACADVL or ACADL or ACADM or ACAD9.
- H2O + (2E)-Nonadecenoyl Coenzyme A -> 3-Hydroxynonadecanoyl Coenzyme A in the mitochondrion. Enoyl Coenzyme A Hydratase (EC 4.2.1.17), encoded by HADHA or ECHS1.
- NAD+ + 3-Hydroxynonadecanoyl Coenzyme A -> H+ + NADH + 3-Oxononadecanoyl Coenzyme A in the mitochondrion. 3-Hydroxyacyl Coenzyme A Dehydrogenase (EC 1.1.1.35, 1.1.1.211), encoded by HSD17B10 or HADHA or HADH.
- CoA + 3-Oxononadecanoyl Coenzyme A -> Acetyl Coenzyme A + Heptadecanoyl Coenzyme A in the mitochondrion. Acetyl Coenzyme A C-Acyltransferase (EC 2.3.1.16, 1.1.1.211), encoded by HADHA or HADHB or ACAA2.
- FAD + Docosenoyl Coenzyme A -> FADH2 + Trans,Cis-2,13-Docosadienoyl Coenzyme A in the mitochondrion. Medium-Chain Acyl Coenzyme A Dehydrogenase (EC 1.3.8.7, 1.3.8.8, 1.3.8.9, 1.3.99.-), encoded by ACADVL or ACADL or ACADM or ACAD9.
- H2O + Trans,Cis-2,13-Docosadienoyl Coenzyme A -> 3(S)-Hydroxy-13Cis-Docosenoyl Coenzyme A in the mitochondrion. Enoyl Coenzyme A Hydratase (EC 4.2.1.17), encoded by HADHA or ECHS1.
- NAD+ + 3(S)-Hydroxy-13Cis-Docosenoyl Coenzyme A -> H+ + NADH + 3-Oxo-13Cis-Docosenoyl Coenzyme A in the mitochondrion. 3-Hydroxyacyl Coenzyme A Dehydrogenase (EC 1.1.1.35, 1.1.1.211), encoded by HSD17B10 or HADHA or HADH.
- CoA + 3-Oxo-13Cis-Docosenoyl Coenzyme A -> Acetyl Coenzyme A + 11Z-Eicosenoyl Coenzyme A in the mitochondrion. Acetyl Coenzyme A C-Acyltransferase (EC 2.3.1.16, 1.1.1.211), encoded by HADHA or HADHB or ACAA2.
- FAD + 11Z-Eicosenoyl Coenzyme A -> FADH2 + Trans,Cis-2,11-Eicosadienoyl Coenzyme A in the mitochondrion. Medium-Chain Acyl Coenzyme A Dehydrogenase (EC 1.3.8.7, 1.3.8.8, 1.3.8.9, 1.3.99.-), encoded by ACADVL or ACADL or ACADM or ACAD9.
- H2O + Trans,Cis-2,11-Eicosadienoyl Coenzyme A -> 3(S)-Hydroxy-11-Cis-Eicosenoyl Coenzyme A in the mitochondrion. Enoyl Coenzyme A Hydratase (EC 4.2.1.17), encoded by HADHA or ECHS1.
- NAD+ + 3(S)-Hydroxy-11-Cis-Eicosenoyl Coenzyme A -> H+ + NADH + 3-Oxo-11-Cis-Eicosenoyl Coenzyme A in the mitochondrion. 3-Hydroxyacyl Coenzyme A Dehydrogenase (EC 1.1.1.35, 1.1.1.211), encoded by HSD17B10 or HADHA or HADH.
- CoA + 3-Oxo-11-Cis-Eicosenoyl Coenzyme A -> Acetyl Coenzyme A + Octadecenoyl Coenzyme A (N-C18:1 Coenzyme A) in the mitochondrion. Acetyl Coenzyme A C-Acyltransferase (EC 2.3.1.16, 1.1.1.211), encoded by HADHA or HADHB or ACAA2.
- FAD + 13Z-Eicosenoyl Coenzyme A -> FADH2 + Trans,Cis-2,13-Eicosadienoyl Coenzyme A in the mitochondrion. Medium-Chain Acyl Coenzyme A Dehydrogenase (EC 1.3.8.7, 1.3.8.8, 1.3.8.9, 1.3.99.-), encoded by ACADVL or ACADL or ACADM or ACAD9.
- H2O + Trans,Cis-2,13-Eicosadienoyl Coenzyme A -> 3(S)-Hydroxy-13-Cis-Eicosenoyl Coenzyme A in the mitochondrion. Enoyl Coenzyme A Hydratase (EC 4.2.1.17), encoded by HADHA or ECHS1.
- NAD+ + 3(S)-Hydroxy-13-Cis-Eicosenoyl Coenzyme A -> H+ + NADH + 3-Oxo-13-Cis-Eicosenoyl Coenzyme A in the mitochondrion. 3-Hydroxyacyl Coenzyme A Dehydrogenase (EC 1.1.1.35, 1.1.1.211), encoded by HSD17B10 or HADHA or HADH.
- CoA + 3-Oxo-13-Cis-Eicosenoyl Coenzyme A -> Acetyl Coenzyme A + 11Z-Octadecenoyl Coenzyme A in the mitochondrion. Acetyl Coenzyme A C-Acyltransferase (EC 2.3.1.16, 1.1.1.211), encoded by HADHA or HADHB or ACAA2.
- FAD + 11Z-Octadecenoyl Coenzyme A -> FADH2 + Trans,Cis-Octadeca-2,11-Dienoyl Coenzyme A in the mitochondrion. Medium-Chain Acyl Coenzyme A Dehydrogenase (EC 1.3.8.7, 1.3.8.8, 1.3.8.9, 1.3.99.-), encoded by ACADVL or ACADL or ACADM or ACAD9.
- H2O + Trans,Cis-Octadeca-2,11-Dienoyl Coenzyme A -> (S)-3-Hydroxy-11-Cis-Octadecenoyl Coenzyme A in the mitochondrion. Enoyl Coenzyme A Hydratase (EC 4.2.1.17), encoded by HADHA or ECHS1.
- NAD+ + (S)-3-Hydroxy-11-Cis-Octadecenoyl Coenzyme A -> H+ + NADH + 3-Oxo-11-Cis-Octadecenoyl Coenzyme A in the mitochondrion. 3-Hydroxyacyl Coenzyme A Dehydrogenase (EC 1.1.1.35, 1.1.1.211), encoded by HSD17B10 or HADHA or HADH.
- CoA + 3-Oxo-11-Cis-Octadecenoyl Coenzyme A -> Acetyl Coenzyme A + Palmitoleyl Coenzyme A in the mitochondrion. Acetyl Coenzyme A C-Acyltransferase (EC 2.3.1.16, 1.1.1.211), encoded by HADHA or HADHB or ACAA2.
- Oxygen + 17Z-Hexacosenoyl Coenzyme A -> Hydrogen Peroxide + Trans,Cis-2,17-Hexacosadienoyl Coenzyme A in the peroxisome. Acyl Coenzyme A Oxidase (EC 1.3.3.6), encoded by ACOX3 or ACOX1.
- H2O + Trans,Cis-2,17-Hexacosadienoyl Coenzyme A -> 3(S)-Hydroxy-Hexacosenoyl Coenzyme A in the peroxisome. Enoyl Coenzyme A Hydratase (EC 4.2.1.17), encoded by EHHADH.
- NAD+ + 3(S)-Hydroxy-Hexacosenoyl Coenzyme A -> H+ + NADH + 3-Oxo-Hexacosenoyl Coenzyme A in the peroxisome. 3-Hydroxyacyl Coenzyme A Dehydrogenase (EC 1.1.1.35, 1.1.1.211), encoded by EHHADH or HSD17B4.
- CoA + 3-Oxo-Hexacosenoyl Coenzyme A -> Acetyl Coenzyme A + Cis-15-Tetracosenoyl Coenzyme A in the peroxisome. Acetyl Coenzyme A C-Acyltransferase (EC 2.3.1.16), encoded by ACAA1 or MYO5B.
- 3 NAD+ + 3 CoA + 3 Oxygen + 3 H2O + Cis-15-Tetracosenoyl Coenzyme A -> 3 H+ + 3 NADH + 3 Acetyl Coenzyme A + 3 Hydrogen Peroxide + Octadecenoyl Coenzyme A (N-C18:1 Coenzyme A) in the peroxisome. Beta Oxidation of Long Chain Fatty Acid (EC 4.2.1.74), encoded by (HSD17B4 and ACAA1 and ACOX1) or (ACOX1 and ACAA1 and EHHADH) or (ACOX1 and HSD17B4 and ACAA1) or (ACAA1 and ACOX1 and EHHADH). peroxisomal (very long chain FA) - in peroxisome, no fad, 1ste set of beta-ox is by acyl-coa oxidase (passes electrons directly to o2 -> h2o2) c24:1 -> c18:1 - 3 rounds beta-ox 4 step FAO lumped also includes EC 1.1.1.35, 1.1.1.211, 1.3.3.6, 4.2.1.17, 4.2.1.74 NJ
- Oxygen + Octadecenoyl Coenzyme A (N-C18:1 Coenzyme A) -> Hydrogen Peroxide + Trans,Cis-Octadeca-2,9-Dienoyl Coenzyme A in the peroxisome. Acyl Coenzyme A Oxidase (EC 1.3.3.6), encoded by ACOX3 or ACOX1.
- H2O + Trans,Cis-Octadeca-2,9-Dienoyl Coenzyme A -> (S)-3-Hydroxyoleyleoyl Coenzyme A in the peroxisome. Enoyl Coenzyme A Hydratase (EC 4.2.1.17), encoded by EHHADH.
- NAD+ + (S)-3-Hydroxyoleyleoyl Coenzyme A -> H+ + NADH + 3-Oxooleoyl Coenzyme A in the peroxisome. 3-Hydroxyacyl Coenzyme A Dehydrogenase (EC 1.1.1.35, 1.1.1.211), encoded by EHHADH or HSD17B4.
- CoA + 3-Oxooleoyl Coenzyme A -> Acetyl Coenzyme A + 7Z-Hexadecenoyl Coenzyme A in the peroxisome. Acetyl Coenzyme A C-Acyltransferase (EC 2.3.1.16), encoded by ACAA1 or MYO5B.
- Oxygen + 7Z-Hexadecenoyl Coenzyme A -> Hydrogen Peroxide + Trans,Cis-Hexadeca-2,7-Dienoyl Coenzyme A in the peroxisome. Acyl Coenzyme A Oxidase (EC 1.3.3.6), encoded by ACOX3 or ACOX1. PMID 1047780, 8973539, 11135616.
- H2O + Trans,Cis-Hexadeca-2,7-Dienoyl Coenzyme A -> (S)-3-Hydroxy-7-Hexadecenoyl Coenzyme A in the peroxisome. Enoyl Coenzyme A Hydratase (EC 4.2.1.17), encoded by EHHADH. PMID 9920399, 10407780, 9568246, 7923814.
- NAD+ + (S)-3-Hydroxy-7-Hexadecenoyl Coenzyme A -> H+ + NADH + 3-Oxo-7-Hexadecenoyl Coenzyme A in the peroxisome. 3-Hydroxyacyl Coenzyme A Dehydrogenase (EC 1.1.1.35, 1.1.1.211), encoded by EHHADH or HSD17B4. PMID 7923814, 8319713, 11427448, 9920399.
- CoA + 3-Oxo-7-Hexadecenoyl Coenzyme A -> Acetyl Coenzyme A + 5Z-Tetradecenoyl Coenzyme A in the peroxisome. Acetyl Coenzyme A C-Acyltransferase (EC 2.3.1.16), encoded by ACAA1 or MYO5B. PMID 7923814, 9920399, 9568246.
- Oxygen + 5Z-Tetradecenoyl Coenzyme A -> Hydrogen Peroxide + Trans,Cis-Myristo-2,5-Dienoyl Coenzyme A in the peroxisome. Acyl Coenzyme A Oxidase (EC 1.3.3.6), encoded by ACOX3 or ACOX1. PMID 1047780, 8973539, 11135616.
- H2O + Trans,Cis-Myristo-2,5-Dienoyl Coenzyme A -> Cis-(3S)-Hydroxytetradec-5-Enoyl Coenzyme A in the peroxisome. Enoyl Coenzyme A Hydratase (EC 4.2.1.17), encoded by EHHADH. PMID 9568246, 7923814, 9920399, 10407780.
- NAD+ + Cis-(3S)-Hydroxytetradec-5-Enoyl Coenzyme A -> H+ + NADH + 3-Oxomyrist-5-Enoyl Coenzyme A in the peroxisome. 3-Hydroxyacyl Coenzyme A Dehydrogenase (EC 1.1.1.35, 1.1.1.211), encoded by EHHADH or HSD17B4. PMID 8319713, 11427448, 9920399, 7923814.
- CoA + 3-Oxomyrist-5-Enoyl Coenzyme A -> Acetyl Coenzyme A + Cis-Dodec-3-Enoyl Coenzyme A in the peroxisome. Acetyl Coenzyme A C-Acyltransferase (EC 2.3.1.16), encoded by ACAA1 or MYO5B. PMID 9920399, 9568246, 7923814.
- Cis-Dodec-3-Enoyl Coenzyme A -> Trans-Dodec-2-Enoyl Coenzyme A in the peroxisome. Isomerization (C12:1), Peroxisomal, encoded by EHHADH or ECI2. PMID 2303409, 10419495.
- NAD+ + CoA + Oxygen + H2O + Cis-15-Tetracosenoyl Coenzyme A -> H+ + NADH + Acetyl Coenzyme A + Hydrogen Peroxide + 13-Docosenoyl Coenzyme A in the peroxisome. Fatty Acid Beta Oxidation (C24:1->C22:1), Peroxisomal, encoded by ACOX1 and EHHADH and HSD17B4 and ACAA1. PMID 20626744. one cycle of peroxisomal beta oxidation
- NAD+ + CoA + Oxygen + H2O + 13-Docosenoyl Coenzyme A -> H+ + NADH + Acetyl Coenzyme A + Hydrogen Peroxide + 11-Eicosenoyl Coenzyme A in the peroxisome. Fatty Acid Beta Oxidation (C22:1->C20:1), Peroxisomal, encoded by ACOX1 and EHHADH and HSD17B4 and ACAA1. PMID 20626744. one cycle of peroxisomal beta oxidation
- NAD+ + CoA + Oxygen + H2O + 11-Eicosenoyl Coenzyme A -> H+ + NADH + Acetyl Coenzyme A + Hydrogen Peroxide + 9-Octadecenoyl Coenzyme A in the peroxisome. Fatty Acid Beta Xoidation (C20:1->C18:1), Peroxisomal, encoded by ACOX1 and EHHADH and HSD17B4 and ACAA1. PMID 20626744, 3821403. one cycle of peroxisomal beta oxidation
- NAD+ + CoA + Oxygen + H2O + 9-Octadecenoyl Coenzyme A -> H+ + NADH + Acetyl Coenzyme A + Hydrogen Peroxide + 7-Hexadecenoyl Coenzyme A in the peroxisome. Fatty Acid Beta Xoidation (C18:1->C16:1), Peroxisomal, encoded by ACOX1 and EHHADH and HSD17B4 and ACAA1. PMID 10709653, 11296696, 11330072, 16766224, 3821403.
- NAD+ + CoA + Oxygen + H2O + 7-Hexadecenoyl Coenzyme A -> H+ + NADH + Acetyl Coenzyme A + Hydrogen Peroxide + 5-Tetradecenoyl Coenzyme A in the peroxisome. Fatty Acid Beta Xoidation (C16:1->C14:1), Peroxisomal, encoded by ACOX1 and EHHADH and HSD17B4 and ACAA1. PMID 10709653, 11296696, 11330072, 16766224.
- NAD+ + CoA + Oxygen + H2O + 5-Tetradecenoyl Coenzyme A -> H+ + NADH + Acetyl Coenzyme A + Hydrogen Peroxide + Cis-Dodec-3-Enoyl Coenzyme A in the peroxisome. Fatty Acid Beta Xoidation (C14:1->C12:1), Peroxisomal, encoded by ACOX1 and EHHADH and HSD17B4 and ACAA1. PMID 10709653, 11296696, 11330072, 16766224.
- Oxygen + Cis-15-Tetracosenoyl Coenzyme A -> Hydrogen Peroxide + Trans,Cis-2,15-Tetracosadienoyl Coenzyme A in the peroxisome. Acyl Coenzyme A Oxidase (EC 1.3.3.6), encoded by ACOX3 or ACOX1.
- H2O + Trans,Cis-2,15-Tetracosadienoyl Coenzyme A -> 3(S)-Hydroxy-Cis-15-Tetracosaenoyl Coenzyme A in the peroxisome. Enoyl Coenzyme A Hydratase (EC 4.2.1.17), encoded by EHHADH.
- NAD+ + 3(S)-Hydroxy-Cis-15-Tetracosaenoyl Coenzyme A -> H+ + NADH + 3-Oxo-Cis-15-Tetracosaenoyl Coenzyme A in the peroxisome. 3-Hydroxyacyl Coenzyme A Dehydrogenase (EC 1.1.1.35, 1.1.1.211), encoded by EHHADH or HSD17B4.
- CoA + 3-Oxo-Cis-15-Tetracosaenoyl Coenzyme A -> Acetyl Coenzyme A + Docosenoyl Coenzyme A in the peroxisome. Acetyl Coenzyme A C-Acyltransferase (EC 2.3.1.16), encoded by ACAA1 or MYO5B.
- Oxygen + Docosenoyl Coenzyme A -> Hydrogen Peroxide + Trans,Cis-2,13-Docosadienoyl Coenzyme A in the peroxisome. Acyl Coenzyme A Oxidase (EC 1.3.3.6), encoded by ACOX3 or ACOX1.
- H2O + Trans,Cis-2,13-Docosadienoyl Coenzyme A -> 3(S)-Hydroxy-13Cis-Docosenoyl Coenzyme A in the peroxisome. Enoyl Coenzyme A Hydratase (EC 4.2.1.17), encoded by EHHADH.
- NAD+ + 3(S)-Hydroxy-13Cis-Docosenoyl Coenzyme A -> H+ + NADH + 3-Oxo-13Cis-Docosenoyl Coenzyme A in the peroxisome. 3-Hydroxyacyl Coenzyme A Dehydrogenase (EC 1.1.1.35, 1.1.1.211), encoded by EHHADH or HSD17B4.
- CoA + 3-Oxo-13Cis-Docosenoyl Coenzyme A -> Acetyl Coenzyme A + 11Z-Eicosenoyl Coenzyme A in the peroxisome. Acetyl Coenzyme A C-Acyltransferase (EC 2.3.1.16), encoded by ACAA1 or MYO5B.
- Oxygen + 11Z-Eicosenoyl Coenzyme A -> Hydrogen Peroxide + Trans,Cis-2,11-Eicosadienoyl Coenzyme A in the peroxisome. Acyl Coenzyme A Oxidase (EC 1.3.3.6), encoded by ACOX3 or ACOX1.
- H2O + Trans,Cis-2,11-Eicosadienoyl Coenzyme A -> 3(S)-Hydroxy-11-Cis-Eicosenoyl Coenzyme A in the peroxisome. Enoyl Coenzyme A Hydratase (EC 4.2.1.17), encoded by EHHADH.
- NAD+ + 3(S)-Hydroxy-11-Cis-Eicosenoyl Coenzyme A -> H+ + NADH + 3-Oxo-11-Cis-Eicosenoyl Coenzyme A in the peroxisome. 3-Hydroxyacyl Coenzyme A Dehydrogenase (EC 1.1.1.35, 1.1.1.211), encoded by EHHADH or HSD17B4.
- CoA + 3-Oxo-11-Cis-Eicosenoyl Coenzyme A -> Acetyl Coenzyme A + Octadecenoyl Coenzyme A (N-C18:1 Coenzyme A) in the peroxisome. Acetyl Coenzyme A C-Acyltransferase (EC 2.3.1.16), encoded by ACAA1 or MYO5B.
- Oxygen + 13Z-Eicosenoyl Coenzyme A -> Hydrogen Peroxide + Trans,Cis-2,13-Eicosadienoyl Coenzyme A in the peroxisome. Acyl Coenzyme A Oxidase (EC 1.3.3.6), encoded by ACOX3 or ACOX1.
- H2O + Trans,Cis-2,13-Eicosadienoyl Coenzyme A -> 3(S)-Hydroxy-13-Cis-Eicosenoyl Coenzyme A in the peroxisome. Enoyl Coenzyme A Hydratase (EC 4.2.1.17), encoded by EHHADH.
- NAD+ + 3(S)-Hydroxy-13-Cis-Eicosenoyl Coenzyme A -> H+ + NADH + 3-Oxo-13-Cis-Eicosenoyl Coenzyme A in the peroxisome. 3-Hydroxyacyl Coenzyme A Dehydrogenase (EC 1.1.1.35, 1.1.1.211), encoded by EHHADH or HSD17B4.
- CoA + 3-Oxo-13-Cis-Eicosenoyl Coenzyme A -> Acetyl Coenzyme A + 11Z-Octadecenoyl Coenzyme A in the peroxisome. Acetyl Coenzyme A C-Acyltransferase (EC 2.3.1.16), encoded by ACAA1 or MYO5B.
- Oxygen + 11Z-Octadecenoyl Coenzyme A -> Hydrogen Peroxide + Trans,Cis-Octadeca-2,11-Dienoyl Coenzyme A in the peroxisome. Acyl Coenzyme A Oxidase (EC 1.3.3.6), encoded by ACOX3 or ACOX1.
- H2O + Trans,Cis-Octadeca-2,11-Dienoyl Coenzyme A -> (S)-3-Hydroxy-11-Cis-Octadecenoyl Coenzyme A in the peroxisome. Enoyl Coenzyme A Hydratase (EC 4.2.1.17), encoded by EHHADH.
- NAD+ + (S)-3-Hydroxy-11-Cis-Octadecenoyl Coenzyme A -> H+ + NADH + 3-Oxo-11-Cis-Octadecenoyl Coenzyme A in the peroxisome. 3-Hydroxyacyl Coenzyme A Dehydrogenase (EC 1.1.1.35, 1.1.1.211), encoded by EHHADH or HSD17B4.
- CoA + 3-Oxo-11-Cis-Octadecenoyl Coenzyme A -> Acetyl Coenzyme A + Palmitoleyl Coenzyme A in the peroxisome. Acetyl Coenzyme A C-Acyltransferase (EC 2.3.1.16), encoded by ACAA1 or MYO5B.
- 7 H2O + 7 NAD+ + 7 CoA + 6 FAD + 10Z-Heptadecenoyl Coenzyme A -> 7 H+ + 7 NADH + 7 Acetyl Coenzyme A + Propanoyl Coenzyme A + 6 FADH2 in the mitochondrion. HMR 3396 (EC 1.1.1.35, 1.1.1.211), no gene assigned.
- 7 H2O + 7 NAD+ + 7 CoA + 6 FAD + 9Z-Heptadecenoyl Coenzyme A -> 7 H+ + 7 NADH + 7 Acetyl Coenzyme A + Propanoyl Coenzyme A + 6 FADH2 in the mitochondrion. HMR 3397 (EC 2.3.1.16), no gene assigned.
- 6 H2O + 6 NAD+ + 6 CoA + 5 FAD + 9E-Tetradecenoyl Coenzyme A -> 6 H+ + 6 NADH + 7 Acetyl Coenzyme A + 5 FADH2 in the mitochondrion. Enoyl Coenzyme A Hydratase (EC 4.2.1.17, 1.1.1.35, 1.1.1.211, 1.3.8.7, 1.3.8.8, 1.3.8.9, 2.3.1.16), encoded by ACAA1 or HSD17B10 or ACADVL or HADHA or ACADL or ACADM or ECHS1 or HADHB or HADH or ACAA2 or ACAD9.
- 8 H2O + 8 NAD+ + 8 CoA + 7 FAD + 13Z-Octadecenoyl Coenzyme A -> 8 H+ + 8 NADH + 9 Acetyl Coenzyme A + 7 FADH2 in the mitochondrion. Enoyl Coenzyme A Hydratase (EC 4.2.1.17, 1.1.1.35, 1.1.1.211, 1.3.8.7, 1.3.8.8, 1.3.8.9, 2.3.1.16), encoded by ACAA1 or HSD17B10 or ACADVL or HADHA or ACADL or ACADM or ECHS1 or HADHB or HADH or ACAA2 or ACAD9.
- 8 H2O + 8 NAD+ + 8 CoA + 7 FAD + 9E-Octadecenoic Acid -> 8 H+ + 8 NADH + 9 Acetyl Coenzyme A + 7 FADH2 in the mitochondrion. Enoyl Coenzyme A Hydratase (EC 4.2.1.17, 1.1.1.35, 1.1.1.211, 1.3.8.7, 1.3.8.8, 1.3.8.9, 2.3.1.16), encoded by ACAA1 or HSD17B10 or ACADVL or HADHA or ACADL or ACADM or ECHS1 or HADHB or HADH or ACAA2 or ACAD9.
- 8 H2O + 8 NAD+ + 8 CoA + 7 FAD + 7Z-Octadecenoyl Coenzyme A -> 8 H+ + 8 NADH + 9 Acetyl Coenzyme A + 7 FADH2 in the mitochondrion. Enoyl Coenzyme A Hydratase (EC 4.2.1.17, 1.1.1.35, 1.1.1.211, 1.3.8.7, 1.3.8.8, 1.3.8.9, 2.3.1.16), encoded by ACAA1 or HSD17B10 or ACADVL or HADHA or ACADL or ACADM or ECHS1 or HADHB or HADH or ACAA2 or ACAD9.
- 9 H2O + 9 NAD+ + 9 CoA + 8 FAD + 9Z-Eicosenoyl Coenzyme A -> 9 H+ + 9 NADH + 10 Acetyl Coenzyme A + 8 FADH2 in the mitochondrion. Enoyl Coenzyme A Hydratase (EC 4.2.1.17, 1.1.1.35, 1.1.1.211, 1.3.8.7, 1.3.8.8, 1.3.8.9, 2.3.1.16), encoded by ACAA1 or HSD17B10 or ACADVL or HADHA or ACADL or ACADM or ECHS1 or HADHB or HADH or ACAA2 or ACAD9.
- 9 H2O + 9 NAD+ + 9 CoA + 7 FAD + 8Z,11Z-Eicosadienoyl Coenzyme A -> 9 H+ + 9 NADH + 10 Acetyl Coenzyme A + 7 FADH2 in the mitochondrion. Enoyl Coenzyme A Hydratase (EC 4.2.1.17, 1.1.1.35, 1.1.1.211, 1.3.8.7, 1.3.8.8, 1.3.8.9, 2.3.1.16), encoded by ACAA1 or HSD17B10 or ACADVL or HADHA or ACADL or ACADM or ECHS1 or HADHB or HADH or ACAA2 or ACAD9.
- 9 H2O + 9 NAD+ + 9 CoA + 6 FAD + 5Z,8Z,11Z-Eicosatrienoyl Coenzyme A -> 9 H+ + 9 NADH + 10 Acetyl Coenzyme A + 6 FADH2 in the mitochondrion. Enoyl Coenzyme A Hydratase (EC 4.2.1.17, 1.1.1.35, 1.1.1.211, 1.3.8.7, 1.3.8.8, 1.3.8.9, 2.3.1.16), encoded by ACAA1 or HSD17B10 or ACADVL or HADHA or ACADL or ACADM or ECHS1 or HADHB or HADH or ACAA2 or ACAD9.
- 10 H2O + 10 NAD+ + 10 CoA + 9 FAD + 11Z-Docosenoyl Coenzyme A -> 10 H+ + 10 NADH + 11 Acetyl Coenzyme A + 9 FADH2 in the mitochondrion. Enoyl Coenzyme A Hydratase (EC 4.2.1.17, 1.1.1.35, 1.1.1.211, 1.3.8.7, 1.3.8.8, 1.3.8.9, 2.3.1.16), encoded by ACAA1 or HSD17B10 or ACADVL or HADHA or ACADL or ACADM or ECHS1 or HADHB or HADH or ACAA2 or ACAD9.
- 9 H2O + 9 NAD+ + 9 CoA + 7 FAD + (11Z,14Z)-Icosadienoyl Coenzyme A -> 9 H+ + 9 NADH + 10 Acetyl Coenzyme A + 7 FADH2 in the mitochondrion. Enoyl Coenzyme A Hydratase (EC 4.2.1.17, 1.1.1.35, 1.1.1.211, 1.3.8.7, 1.3.8.8, 1.3.8.9, 2.3.1.16), encoded by ACAA1 or HSD17B10 or ACADVL or HADHA or ACADL or ACADM or ECHS1 or HADHB or HADH or ACAA2 or ACAD9.
- 10 H2O + 10 NAD+ + 10 CoA + 8 FAD + 13Z,16Z-Docosadienoyl Coenzyme A -> 10 H+ + 10 NADH + 11 Acetyl Coenzyme A + 8 FADH2 in the mitochondrion. Enoyl Coenzyme A Hydratase (EC 4.2.1.17, 1.1.1.35, 1.1.1.211, 1.3.8.7, 1.3.8.8, 1.3.8.9, 2.3.1.16), encoded by ACAA1 or HSD17B10 or ACADVL or HADHA or ACADL or ACADM or ECHS1 or HADHB or HADH or ACAA2 or ACAD9.
- 10 H2O + 10 NAD+ + 10 CoA + 7 FAD + 10Z,13Z,16Z-Docosatrienoyl Coenzyme A -> 10 H+ + 10 NADH + 11 Acetyl Coenzyme A + 7 FADH2 in the mitochondrion. Enoyl Coenzyme A Hydratase (EC 4.2.1.17, 1.1.1.35, 1.1.1.211, 1.3.8.7, 1.3.8.8, 1.3.8.9, 2.3.1.16), encoded by ACAA1 or HSD17B10 or ACADVL or HADHA or ACADL or ACADM or ECHS1 or HADHB or HADH or ACAA2 or ACAD9.
- 9 H2O + 9 NAD+ + 9 CoA + 6 FAD + 11Z,14Z,17Z-Eicosatrienoyl Coenzyme A -> 9 H+ + 9 NADH + 10 Acetyl Coenzyme A + 6 FADH2 in the mitochondrion. Enoyl Coenzyme A Hydratase (EC 4.2.1.17, 1.1.1.35, 1.1.1.211, 1.3.8.7, 1.3.8.8, 1.3.8.9, 2.3.1.16), encoded by ACAA1 or HSD17B10 or ACADVL or HADHA or ACADL or ACADM or ECHS1 or HADHB or HADH or ACAA2 or ACAD9.
- 10 H2O + 10 NAD+ + 10 CoA + 7 FAD + 13Z,16Z,19Z-Docosatrienoyl Coenzyme A -> 10 H+ + 10 NADH + 11 Acetyl Coenzyme A + 7 FADH2 in the mitochondrion. Enoyl Coenzyme A Hydratase (EC 4.2.1.17, 1.1.1.35, 1.1.1.211, 1.3.8.7, 1.3.8.8, 1.3.8.9, 2.3.1.16), encoded by ACAA1 or HSD17B10 or ACADVL or HADHA or ACADL or ACADM or ECHS1 or HADHB or HADH or ACAA2 or ACAD9.
- 10 H2O + 10 NAD+ + 10 CoA + 6 FAD + 10Z,13Z,16Z,19Z-Docosatetraenoyl Coenzyme A -> 10 H+ + 10 NADH + 11 Acetyl Coenzyme A + 6 FADH2 in the mitochondrion. Enoyl Coenzyme A Hydratase (EC 4.2.1.17, 1.1.1.35, 1.1.1.211, 1.3.8.7, 1.3.8.8, 1.3.8.9, 2.3.1.16), encoded by ACAA1 or HSD17B10 or ACADVL or HADHA or ACADL or ACADM or ECHS1 or HADHB or HADH or ACAA2 or ACAD9.
- CoA + 3-Oxomyrist-7-Enoyl Coenzyme A -> Acetyl Coenzyme A + Cis-Laur-5-Enoyl Coenzyme A in the mitochondrion. Acetyl Coenzyme A C-Acyltransferase (EC 2.3.1.16, 1.1.1.211), encoded by HADHA or HADHB or ACAA2. PMID 9920399, 9568246, 7923814.
- CoA + 3-Oxopalmitoleoyl Coenzyme A -> Acetyl Coenzyme A + Cis-Myrist-7-Enoyl Coenzyme A in the mitochondrion. Acetyl Coenzyme A C-Acyltransferase (EC 2.3.1.16, 1.1.1.211), encoded by HADHA or HADHB or ACAA2. PMID 7923814, 9920399, 9568246.
- FAD + Cis-Myrist-7-Enoyl Coenzyme A -> FADH2 + Trans,Cis-Myristo-2,7-Dienoyl Coenzyme A in the mitochondrion. Medium-Chain Acyl Coenzyme A Dehydrogenase (EC 1.3.8.7, 1.3.8.8, 1.3.8.9, 1.3.99.-), encoded by ACADVL or ACADL or ACADM or ACAD9. PMID 1047780, 8973539, 11135616.
- FADH2 + Electron Transfer Flavoprotein Oxidized -> FAD + Electron Transfer Flavoprotein Reduced in the mitochondrion. Electron Transfer Flavoprotein, encoded by (ETFB and ETFA) or (ETFB and ETFA). PMID 3170610, 7601336. TV (5/4/05) Voet p.571
- Ubiquinone-10 + Electron Transfer Flavoprotein Reduced -> Ubiquinol-10 + Electron Transfer Flavoprotein Oxidized in the mitochondrion. Electron Transfer Flavoprotein-Ubiquinone Oxidoreductase (EC 1.5.5.1), encoded by ETFDH. PMID 10444348, 12049629. TV Ruzicka F, JBC, 1977
- ATP + CoA + Pentadecanoic Acid <-> AMP + Diphosphate + Pentadecanoyl Coenzyme A in the cytosol. Fatty-Acid- Coenzyme A Ligase (EC 6.2.1.3), encoded by ACSL4 or ACSL1 or ACSL3 or ACSL3. PMID 15292367.
- H2O + Pentadecanoyl Coenzyme A -> H+ + CoA + Pentadecanoic Acid in the cytosol. Palmitoyl Coenzyme A Hydrolase (EC 3.1.2.2), encoded by ACOT7 or ACOT2 or BAAT or ACOT4 or ACOT1 or ACOT6 or LOC344967.
- ATP + CoA + Margaric Acid <-> AMP + Diphosphate + Heptadecanoyl Coenzyme A in the cytosol. Fatty-Acid- Coenzyme A Ligase (EC 6.2.1.3), encoded by ACSL4 or ACSL1 or ACSL3 or ACSL3. PMID 15292367.
- H2O + Heptadecanoyl Coenzyme A -> H+ + CoA + Margaric Acid in the cytosol. Palmitoyl Coenzyme A Hydrolase (EC 3.1.2.2), encoded by ACOT7 or ACOT2 or BAAT or ACOT4 or ACOT1 or ACOT6 or LOC344967.
- ATP + CoA + Gamma-Linolenate <-> AMP + Diphosphate + Gamma-Linolenoyl Coenzyme A in the cytosol. Fatty-Acid- Coenzyme A Ligase (EC 6.2.1.3), encoded by ACSL1 or ACSL4 or ACSL3 or ACSBG2 or ACSL6 or ACSL5. PMID 15292367.
- H+ + Gamma-Linolenoyl Coenzyme A + Malonyl Coenzyme A -> CO2 + CoA + 3-Oxo-Dihomo-Gama-Linolenoyl Coenzyme A in the cytosol. RE3103 (EC 1.13.11.31), encoded by ELOVL4 or ELOVL6 or ELOVL5 or ELOVL2. PMID 10970790.
- H2O + Gamma-Linolenoyl Coenzyme A -> H+ + CoA + Gamma-Linolenate in the cytosol. Palmitoyl Coenzyme A Hydrolase (EC 3.1.2.2), encoded by ACOT7 or ACOT2 or BAAT or ACOT4 or ACOT1 or ACOT6 or LOC344967.
- ATP + CoA + Stearidonic Acid C18:4, N-3 <-> AMP + Diphosphate + Stearidonoyl Coenzyme A in the cytosol. Fatty-Acid- Coenzyme A Ligase (EC 6.2.1.3), encoded by ACSL1. PMID 15292367.
- H+ + Stearidonoyl Coenzyme A + Malonyl Coenzyme A -> CO2 + CoA + 3-Keto-Eicosa-8,11,14,17-All-Cis-Tetraenoyl Coenzyme A in the cytosol. RE3110 (EC 3.3.2.9), encoded by ELOVL4 or ELOVL6 or ELOVL5 or ELOVL2. PMID 10970790.
- H+ + NADPH + 3-Keto-Eicosa-8,11,14,17-All-Cis-Tetraenoyl Coenzyme A <-> NADP+ + 3(S)-Hydroxy-All-Cis-8,11,14,17-Eicosatetraenoyl Coenzyme A in the cytosol. RE3112 (EC 1.13.11.34), no gene assigned. PMID 10970790.
- 3(S)-Hydroxy-All-Cis-8,11,14,17-Eicosatetraenoyl Coenzyme A <-> H2O + Eicosa-2E,8Z,11Z,14Z,17Z-Pentaenoyl Coenzyme A in the cytosol. RE3113 (EC 1.2.1.36), no gene assigned. PMID 10970790.
- H+ + NADPH + Eicosa-2E,8Z,11Z,14Z,17Z-Pentaenoyl Coenzyme A <-> NADP+ + (8Z,11Z,14Z,17Z)-Eicosatetraenoyl Coenzyme A in the cytosol. RE3106 (EC 3.3.2.9), no gene assigned. PMID 10970790.
- ATP + CoA + Omega-3-Arachidonic Acid <-> AMP + Diphosphate + (8Z,11Z,14Z,17Z)-Eicosatetraenoyl Coenzyme A in the cytosol. Fatty-Acid- Coenzyme A Ligase (EC 6.2.1.3), encoded by ACSL1. PMID 15292367. rev version  so additional rxn doesn't need to be added to "unload" AA alternate to arachidonic acid (n-3 rather than n-6) NJ
- H+ + (8Z,11Z,14Z,17Z)-Eicosatetraenoyl Coenzyme A + Malonyl Coenzyme A -> CO2 + CoA + 3-Oxo-Docosa-10,13,16,19-All-Cis-Tetraenoyl Coenzyme A in the cytosol. RE3170, encoded by ELOVL4 or ELOVL6 or ELOVL5 or ELOVL2. PMID 10970790.
- H+ + NADPH + 3-Oxo-Docosa-10,13,16,19-All-Cis-Tetraenoyl Coenzyme A <-> NADP+ + 3(S)-Hydroxy-Docosa-10,13,16,19-All-Cis-Tetraenoyl Coenzyme A in the cytosol. RE3171 (EC 1.3.3.6), no gene assigned. PMID 10970790.
- 3(S)-Hydroxy-Docosa-10,13,16,19-All-Cis-Tetraenoyl Coenzyme A <-> H2O + Trans,Cis,Cis,Cis,Cis-2,10,13,16,19-Docosapentaenoyl Coenzyme A in the cytosol. RE3172 (EC 6.2.1.3), no gene assigned. PMID 10970790.
- H+ + NADPH + Trans,Cis,Cis,Cis,Cis-2,10,13,16,19-Docosapentaenoyl Coenzyme A <-> NADP+ + 10Z,13Z,16Z,19Z-Docosatetraenoyl Coenzyme A in the cytosol. RE3169 (EC 4.2.1.17), no gene assigned. PMID 10970790.
- H+ + Malonyl Coenzyme A + 10Z,13Z,16Z,19Z-Docosatetraenoyl Coenzyme A -> CO2 + CoA + 3-Oxo-Tetracosa-12,15,18,21-All-Cis-Tetraenoyl Coenzyme A in the cytosol. RE3174, encoded by ELOVL4 or ELOVL6 or ELOVL5 or ELOVL2. PMID 10970790.
- H2O + 10Z,13Z,16Z,19Z-Docosatetraenoyl Coenzyme A -> H+ + CoA + 10Z,13Z,16Z,19Z-Docosatetraenoic Acid in the cytosol. Palmitoyl Coenzyme A Hydrolase (EC 3.1.2.2), encoded by ACOT7 or ACOT2 or BAAT or ACOT4 or ACOT1 or ACOT6 or LOC344967.
- H2O + (8Z,11Z,14Z,17Z)-Eicosatetraenoyl Coenzyme A -> H+ + CoA + Omega-3-Arachidonic Acid in the cytosol. Palmitoyl Coenzyme A Hydrolase (EC 3.1.2.2), encoded by ACOT7 or ACOT2 or BAAT or ACOT4 or ACOT1 or ACOT6 or LOC344967.
- H2O + Stearidonoyl Coenzyme A -> H+ + CoA + Stearidonic Acid C18:4, N-3 in the cytosol. Palmitoyl Coenzyme A Hydrolase (EC 3.1.2.2), encoded by ACOT7 or ACOT2 or BAAT or ACOT4 or ACOT1 or ACOT6 or LOC344967.
- 8 H+ + ATP + CoA + Stearidonic Acid C18:4, N-3 -> AMP + Diphosphate + Stearoyl Coenzyme A (N-C18:0 Coenzyme A) in the cytosol. Long-Chain-Fatty-Acid---Coa Ligase (EC 6.2.1.3), encoded by ACSL4 or ACSL3 or ACSBG2 or SLC27A2 or ACSL1 or ACSL6 or ACSL5. PMID 8584017.
- ATP + CoA + Arachidonate <-> AMP + Diphosphate + Arachidonoyl Coenzyme A in the cytosol. Fatty-Acid- Coenzyme A Ligase (EC 6.2.1.3), encoded by ACSL3 or ACSL3 or ACSL1 or ACSL4 or ACSL4 or ACSBG2. PMID 15292367. rev version  so additional rxn doesn't need to be added to "unload" AA NJ. Merged GPR from FACOAL204 and FACOAL204i - (May 2011) IT
- H+ + Arachidonoyl Coenzyme A + Malonyl Coenzyme A -> CO2 + CoA + 3-Oxo-Docosa-7,10,13,16-All-Cis-Tetraenoyl Coenzyme A in the cytosol. RE3151 (EC 1.1.1.145), encoded by ELOVL4 or ELOVL6 or ELOVL5 or ELOVL2. PMID 10970790.
- H+ + NADPH + 3-Oxo-Docosa-7,10,13,16-All-Cis-Tetraenoyl Coenzyme A <-> NADP+ + 3(S)-Hydroxy-Docosa-7,10,13,16-All-Cis-Tetraenoyl Coenzyme A in the cytosol. RE3152 (EC 1.1.1.145), no gene assigned. PMID 10970790.
- 3(S)-Hydroxy-Docosa-7,10,13,16-All-Cis-Tetraenoyl Coenzyme A <-> H2O + 2E,7Z,10Z,13Z,16Z-Docosapentaenoyl Coenzyme A in the cytosol. RE3153, no gene assigned. PMID 10970790.
- H2O + Arachidonoyl Coenzyme A -> H+ + CoA + Arachidonate in the cytosol. Palmitoyl Coenzyme A Hydrolase (EC 3.1.2.2), encoded by ACOT7 or ACOT2 or BAAT or ACOT4 or ACOT1 or ACOT6 or LOC344967.
- ATP + CoA + Timnodonic Acid C20:5, N-3 <-> AMP + Diphosphate + Eicosa-5,8,11,14,17-All-Cis-Pentaenoyl Coenzyme A in the cytosol. Fatty-Acid- Coenzyme A Ligase (EC 6.2.1.3), encoded by ACSL1. PMID 15292367.
- H+ + Eicosa-5,8,11,14,17-All-Cis-Pentaenoyl Coenzyme A + Malonyl Coenzyme A -> CO2 + CoA + 3-Oxo-Docosa-7,10,13,16,19-All-Cis-Pentaenoyl Coenzyme A in the cytosol. RE3120, encoded by ELOVL4 or ELOVL6 or ELOVL5 or ELOVL2. PMID 10970790.
- H+ + NADPH + 3-Oxo-Docosa-7,10,13,16,19-All-Cis-Pentaenoyl Coenzyme A <-> NADP+ + 3(S)-Hydroxy-Docosa-7,10,13,16,19-All-Cis-Pentaenoyl Coenzyme A in the cytosol. RE3121 (EC 6.2.1.3), no gene assigned. PMID 10970790.
- 3(S)-Hydroxy-Docosa-7,10,13,16,19-All-Cis-Pentaenoyl Coenzyme A <-> H2O + 2-Trans-7,10,13,16,19-All-Cis-Docosahexaenoyl Coenzyme A in the cytosol. RE3122 (EC 6.2.1.24), no gene assigned. PMID 10970790.
- H+ + NADPH + 2-Trans-7,10,13,16,19-All-Cis-Docosahexaenoyl Coenzyme A <-> NADP+ + Docosa-7,10,13,16,19-All-Cis-Pentaenoyl Coenzyme A in the cytosol. RE3119, no gene assigned. PMID 10970790.
- ATP + CoA + Docosapentaenoic Acid <-> AMP + Diphosphate + Docosa-7,10,13,16,19-All-Cis-Pentaenoyl Coenzyme A in the cytosol. Fatty-Acid- Coenzyme A Ligase (EC 6.2.1.3), encoded by ACSL1. PMID 15292367.
- H+ + Docosa-7,10,13,16,19-All-Cis-Pentaenoyl Coenzyme A + Malonyl Coenzyme A -> CO2 + CoA + 3-Oxo-All-Cis-6,9,12,15,18-Tetracosapentaenoyl Coenzyme A in the cytosol. RE3124 (EC 4.2.1.17), encoded by ELOVL4 or ELOVL6 or ELOVL5 or ELOVL2. PMID 10970790.
- H2O + Docosa-7,10,13,16,19-All-Cis-Pentaenoyl Coenzyme A -> H+ + CoA + Docosapentaenoic Acid in the cytosol. Palmitoyl Coenzyme A Hydrolase (EC 3.1.2.2), encoded by ACOT7 or ACOT2 or BAAT or ACOT4 or ACOT1 or ACOT6 or LOC344967.
- H2O + Eicosa-5,8,11,14,17-All-Cis-Pentaenoyl Coenzyme A -> H+ + CoA + Timnodonic Acid C20:5, N-3 in the cytosol. Palmitoyl Coenzyme A Hydrolase (EC 3.1.2.2), encoded by ACOT7 or ACOT2 or BAAT or ACOT4 or ACOT1 or ACOT6 or LOC344967.
- ATP + CoA + (4Z,7Z,10Z,13Z,16Z)-Docosa-4,7,10,13,16-Pentaenoic Acid <-> AMP + Diphosphate + (4Z,7Z,10Z,13Z,16Z)-Docosapentaenoyl Coenzyme A in the cytosol. Fatty-Acid- Coenzyme A Ligase (EC 6.2.1.3), encoded by ACSL1. PMID 15292367.
- H2O + (4Z,7Z,10Z,13Z,16Z)-Docosapentaenoyl Coenzyme A -> H+ + CoA + (4Z,7Z,10Z,13Z,16Z)-Docosa-4,7,10,13,16-Pentaenoic Acid in the cytosol. Palmitoyl Coenzyme A Hydrolase (EC 3.1.2.2), encoded by ACOT7 or ACOT2 or BAAT or ACOT4 or ACOT1 or ACOT6 or LOC344967.
- ATP + CoA + Cervonic Acid, C22:6 N-3 <-> AMP + Diphosphate + Cervonyl Coenzyme A in the cytosol. Fatty-Acid- Coenzyme A Ligase (EC 6.2.1.3), encoded by ACSL1. PMID 15292367.
- H2O + Cervonyl Coenzyme A -> H+ + CoA + Cervonic Acid, C22:6 N-3 in the cytosol. Palmitoyl Coenzyme A Hydrolase (EC 3.1.2.2), encoded by ACOT7 or ACOT2 or BAAT or ACOT4 or ACOT1 or ACOT6 or LOC344967.
- ATP + CoA + 9Z,12Z,15Z,18Z-Tetracosatetraenoic Acid <-> AMP + Diphosphate + (9Z,12Z,15Z,18Z)-Tetracosatetraenoyl Coenzyme A in the cytosol. Fatty-Acid- Coenzyme A Ligase (EC 6.2.1.3), encoded by ACSL1. PMID 15292367.
- H2O + (9Z,12Z,15Z,18Z)-Tetracosatetraenoyl Coenzyme A -> H+ + CoA + 9Z,12Z,15Z,18Z-Tetracosatetraenoic Acid in the cytosol. Palmitoyl Coenzyme A Hydrolase (EC 3.1.2.2), encoded by ACOT7 or ACOT2 or BAAT or ACOT4 or ACOT1 or ACOT6 or LOC344967.
- ATP + CoA + 6Z,9Z,12Z,15Z,18Z-Tetracosapentaenoic Acid <-> AMP + Diphosphate + Tetracosa-6,9,12,15,18-All-Cis-Pentaenoyl Coenzyme A in the cytosol. Fatty-Acid- Coenzyme A Ligase (EC 6.2.1.3), encoded by ACSL1. PMID 15292367.
- H2O + Tetracosa-6,9,12,15,18-All-Cis-Pentaenoyl Coenzyme A -> H+ + CoA + 6Z,9Z,12Z,15Z,18Z-Tetracosapentaenoic Acid in the cytosol. Palmitoyl Coenzyme A Hydrolase (EC 3.1.2.2), encoded by ACOT7 or ACOT2 or BAAT or ACOT4 or ACOT1 or ACOT6 or LOC344967.
- ATP + CoA + 9Z,12Z,15Z,18Z,21Z-Tetracosapentaenoic Acid <-> AMP + Diphosphate + (9Z,12Z,15Z,18Z,21Z)-Tetracosapentaenoyl Coenzyme A in the cytosol. Fatty-Acid- Coenzyme A Ligase (EC 6.2.1.3), encoded by ACSL1. PMID 15292367.
- H2O + (9Z,12Z,15Z,18Z,21Z)-Tetracosapentaenoyl Coenzyme A -> H+ + CoA + 9Z,12Z,15Z,18Z,21Z-Tetracosapentaenoic Acid in the cytosol. Palmitoyl Coenzyme A Hydrolase (EC 3.1.2.2), encoded by ACOT7 or ACOT2 or BAAT or ACOT4 or ACOT1 or ACOT6 or LOC344967.
- ATP + CoA + 6Z,9Z,12Z,15Z,18Z,21Z-Tetracosahexaenoic Acid -> AMP + Diphosphate + Tetracosa-6,9,12,15,18,21-All-Cis-Hexaenoyl Coenzyme A in the cytosol. Fatty-Acid- Coenzyme A Ligase (EC 6.2.1.3), encoded by ACSL1. PMID 15292367.
- H2O + Tetracosa-6,9,12,15,18,21-All-Cis-Hexaenoyl Coenzyme A -> H+ + CoA + 6Z,9Z,12Z,15Z,18Z,21Z-Tetracosahexaenoic Acid in the cytosol. Palmitoyl Coenzyme A Hydrolase (EC 3.1.2.2), encoded by ACOT7 or ACOT2 or BAAT or ACOT4 or ACOT1 or ACOT6 or LOC344967.
- ATP + CoA + Cerotic Acid <-> AMP + Diphosphate + Hexacosanoyl Coenzyme A in the cytosol. Fatty-Acid- Coenzyme A Ligase (N-C26:0) (EC 6.2.1.3), encoded by ACSL1. PMID 15292367. cytoplasmic version -NJ
- H2O + Hexacosanoyl Coenzyme A -> H+ + CoA + Cerotic Acid in the cytosol. Palmitoyl Coenzyme A Hydrolase (EC 3.1.2.2), encoded by ACOT7 or ACOT2 or BAAT or ACOT4 or ACOT1 or ACOT6 or LOC344967.
- 2-Hydroxyphytanoyl Coenzyme A -> Formyl Coenzyme A + Pristanal in the peroxisome. 2-Hydroxyphytanoyl Coenzyme A Lyase (EC 4.1.2), encoded by HYAL6P. PMID 10468558. pristanal is the fatty aldehyde analog of pristanic acid Catalyzes a carbon-carbon cleavage reaction; cleaves a 2-hydroxy-3-methylacyl-CoA into formyl-CoA and a 2-methyl-branched fatty aldehyde. NJ
- H+ + Malonyl Coenzyme A -> CO2 + Acetyl Coenzyme A in the cytosol. Malonyl Coenzyme A Decarboxylase Cytoplasmic (EC 4.1.1.9), encoded by MLYCD.
- ATP + Bicarbonate + Acetyl Coenzyme A -> H+ + ADP + Orthophosphate + Malonyl Coenzyme A in the cytosol. Acetyl Coenzyme A Carboxylase (EC 6.4.1.2), encoded by ACACA or ACACA or (ACACA and ACACB) or (ACACA and ACACB) or ACACA or (ACACB and ACACA) or (ACACA and ACACB) or ACACA or (ACACA and ACACB) or ACACA.
- Oxygen + 2-Oxoglutarate + Phytanoyl Coenzyme A -> CO2 + 2-Hydroxyphytanoyl Coenzyme A + Succinate in the peroxisome. Phytanoyl Coenzyme A Dioxygenase, Peroxisomal (EC 1.14.11.18), encoded by PHYH. PMID 8954107, 9326940.
- H2O + 2-Hydroxyphytanoyl Coenzyme A + NADP+ -> 2 H+ + Formyl Coenzyme A + NADPH + Pristanic Acid in the peroxisome. Fatty Acid Alpha Oxidation (2-Hydroxyphytanoyl Coenzyme A) (NADP), Peroxisomal, encoded by HACL1 and ALDH3A2. PMID 11356164, 8144536.
- NAD+ + H2O + 2-Hydroxyphytanoyl Coenzyme A -> 2 H+ + NADH + Formyl Coenzyme A + Pristanic Acid in the peroxisome. Fatty Acid Alpha Oxidation (2-Hydroxyphytanoyl Coenzyme A) (NAD), Peroxisomal, encoded by HACL1 and ALDH3A2. PMID 11591435, 11356164.
- H2O + Phytanoyl Coenzyme A -> H+ + CoA + Phytanate in the peroxisome. Peroxisomal Acyl Coenzyme A Thioesterase, encoded by ACOT2. PMID 10944470.
- CoA + ATP + Phytanate -> AMP + Diphosphate + Phytanoyl Coenzyme A in the peroxisome. Fatty Acid Activation (C16Br), Peroxisomal, encoded by SLC27A2. PMID 11591435.
Boundary reactions, cytosol, both ways: Decenoyl Coenzyme A; Octenoyl Coenzyme A; Trans-Dodec-2-Enoyl Coenzyme A; Decadienoyl Coenzyme A; Octadecenoyl Coenzyme A; Tetradecadienoyl Coenzyme A; Tetradecenoyl Coenzyme A.
Boundary reactions, extracellular space, both ways: Decanoate (N-C10:0); Cis,Cis-11,14-Eicosadienoic Acid.

Subsystem: Fatty acid oxidation